iEC55989_1330: Histidine Metabolism
Organism: Escherichia coli 55989
10 reactions and 9 genes.

1. Phosphoribosylpyrophosphate synthetase (PRPPS), EC 2.7.6.1
   ATP + Alpha-D-Ribose 5-phosphate ⇌ AMP + H+ + 5-Phospho-alpha-D-ribose 1-diphosphate  (cytosol)
   Genes: prsA [EC55989_1303]

2. ATP phosphoribosyltransferase (ATPPRT), EC 2.4.2.17
   ATP + 5-Phospho-alpha-D-ribose 1-diphosphate → Diphosphate + 1-(5-Phosphoribosyl)-ATP  (cytosol)
   Genes: hisG [EC55989_2278]

3. Phosphoribosyl-ATP pyrophosphatase (PRATPP), EC 3.6.1.31
   H2O + 1-(5-Phosphoribosyl)-ATP → H+ + Diphosphate + 1-(5-Phosphoribosyl)-AMP  (cytosol)
   Genes: hisI [EC55989_2285]

4. Phosphoribosyl-AMP cyclohydrolase (PRAMPC), EC 3.5.4.19
   H2O + 1-(5-Phosphoribosyl)-AMP → 1-(5-Phosphoribosyl)-5-[(5-phosphoribosylamino)methylideneamino]imidazole-4-carboxamide  (cytosol)
   Genes: hisI [EC55989_2285]

5. 1-(5-phosphoribosyl)-5-[(5-phosphoribosylamino)methylideneamino)imidazole-4-carboxamide isomerase (PRMICI), EC 5.3.1.16
   1-(5-Phosphoribosyl)-5-[(5-phosphoribosylamino)methylideneamino]imidazole-4-carboxamide ⇌ 5-[(5-phospho-1-deoxyribulos-1-ylamino)methylideneamino]-1-(5-phosphoribosyl)imidazole-4-carboxamide  (cytosol)
   Genes: hisA [EC55989_2283]

6. Imidazole-glycerol-3-phosphate synthase (IG3PS), EC 4.1.3.-, 2.4.2.-
   L-Glutamine + 5-[(5-phospho-1-deoxyribulos-1-ylamino)methylideneamino]-1-(5-phosphoribosyl)imidazole-4-carboxamide → 5-Amino-1-(5-Phospho-D-ribosyl)imidazole-4-carboxamide + D-erythro-1-(Imidazol-4-yl)glycerol 3-phosphate + L-Glutamate + H+  (cytosol)
   Genes: hisH [EC55989_2282] and hisF [EC55989_2284]

7. Imidazoleglycerol-phosphate dehydratase (IGPDH), EC 4.2.1.19
   D-erythro-1-(Imidazol-4-yl)glycerol 3-phosphate → H2O + 3-(Imidazol-4-yl)-2-oxopropyl phosphate  (cytosol)
   Genes: hisB [EC55989_2281]

8. Histidinol-phosphate transaminase (HSTPT), EC 2.6.1.9
   L-Glutamate + 3-(Imidazol-4-yl)-2-oxopropyl phosphate → 2-Oxoglutarate + L-Histidinol phosphate  (cytosol)
   Genes: hisC [EC55989_2280]

9. Histidinol-phosphatase (HISTP), EC 3.1.3.15
   H2O + L-Histidinol phosphate → L-Histidinol + Phosphate  (cytosol)
   Genes: hisB [EC55989_2281]

10. Histidinol dehydrogenase (HISTD), EC 1.1.1.23
   H2O + L-Histidinol + 2 NAD+ → 3 H+ + L-Histidine + 2 NADH  (cytosol)
   Genes: hisD [EC55989_2279]

Genes: hisG, hisD, hisH, hisF, hisB, hisC, hisI, hisA, prsA